Reaction class: C1b-C2x:*-*:C1b+C2c-C1x+C2y; C2b-C1x:*-*:C1b+C2c-C1x+C1z; C2b-C1y:*-C1z:C2b+C2c-C2b+C2y; C2c-C1z:*-C1y:C1a+C1a+C2b-C1a+C1a+C1x
KEGG reaction class RC01612 (atom-type changes at the reaction centre, the different atoms and the matched atoms)

Substrate-product pairs
  all-trans-Neurosporene / alpha-Zeacarotene
  Lycopene / delta-Carotene
  delta-Carotene / epsilon-Carotene

Reactions
  all-trans-Neurosporene <=> alpha-Zeacarotene (R06960)
  Lycopene <=> delta-Carotene (R06963)
  delta-Carotene <=> epsilon-Carotene (R07840)

Pathways
  Carotenoid biosynthesis (rn00906)
  Metabolic pathways (rn01100)
  Biosynthesis of secondary metabolites (rn01110)

Orthologs
  lycopene epsilon-cyclase [EC:5.5.1.18] (K06444)
